SB-332235
organism not stated, Comparative Toxicogenomics Database, MeSH C000723833

SB-332235 results in decreased activity of protein:
- CXCR2 (PMID 35961375)
